A KEGG ortholog group

## Pathways
  Shigellosis (map05131)

## Networks
  Shigella (nt06182)
  Shigella OspE to ITGA/B-TALIN/VINCULIN signaling pathway (N01083)

This ortholog is secreted effector OspE.
KEGG ortholog K13793
Symbol: ospE, espO

## References
  Miura M et al. OspE2 of Shigella sonnei is required for the maintenance of cell architecture of bacterium-infected cells. Infect Immun 74:2587-95 (2006) PMID:16622194
